Organism: Homo sapiens
EC: 3.6.5.3
Location: Cytoplasmic
General function: Involved in GTPase activity
Specific function: eIF-2 functions in the early steps of protein synthesis by forming a ternary complex with GTP and initiator tRNA. This complex binds to a 40S ribosomal subunit, followed by mRNA binding to form a 43S preinitiation complex. Junction of the 60S ribosomal subunit to form the 80S initiation complex is preceded by hydrolysis of the GTP bound to eIF-2 and release of an eIF-2-GDP binary complex. In order for eIF-2 to recycle and catalyze another round of initiation, the GDP bound to eIF-2 must exchange with GTP by way of a reaction catalyzed by eIF-2B
Domains: GTP_EFTU (PF00009), GTP_EFTU_D2 (PF03144), eIF2_C (PF09173)

Associated metabolites:
Guanosine triphosphate

Gene Ontology:
Function: nucleotide binding; gtpase activity; gtp binding; guanyl ribonucleotide binding; guanyl nucleotide binding; nucleoside-triphosphatase activity; purine nucleotide binding; pyrophosphatase activity; hydrolase activity, acting on acid anhydrides, in phosphorus-containing anhydrides; hydrolase activity, acting on acid anhydrides; hydrolase activity; catalytic activity; binding

References:
PMID 15489334, PMID 12665801, PMID 19054851, PMID 8106381

Protein: Eukaryotic translation initiation factor 2 subunit 3 (gene EIF2S3, UniProt P41091, HMDBP08451); also called Eukaryotic translation initiation factor 2 subunit gamma X, eIF-2-gamma X, eIF-2gX